iCHOv1_DG44: Inositol phosphate metabolism
Organism: Cricetulus griseus
47 reactions and 58 genes.
The model file names no subsystems; reactions are grouped by the subsystem or pathway that their identifiers have in BiGG, VMH, KEGG or MetaCyc, so a group may be only a fragment of its pathway.

reaction | equation | compartment | EC | gene rule | PMID
PMI12346PH: 5 diphosphoinositol 1 2 3 4 6 pentakisphosphate diphosphohydrolase | H2O + 5 Diphosphoinositol pentakisphosphate => H+ + Myo-Inositol hexakisphosphate + Phosphate | cytosol | 3.6.1.52 | - | -
MI123456PP: Inositol-1,2,3,4,5,6-hexaphosphate 2-phosphatase | H2O + Myo-Inositol hexakisphosphate => 1D myo Inositol 1 3 4 5 6 pentakisphosphate + Phosphate | cytosol | - | - | -
MI3PS: 1D-myo-inositol-3-phosphate lyase (isomerizing) | D-Glucose 6-phosphate <=> 1D-myo-Inositol 3-phosphate | cytosol | 5.5.1.4 | Isyna1 | -
MI3PP: 1D-myo-Inositol 3-phosphate phosphohydrolase | H2O + 1D-myo-Inositol 3-phosphate => Myo-Inositol + Phosphate | cytosol | 3.1.3.25 | Impa2 or Impa1 | -
MI13PP: Inositol-1,3-bisphosphate 3-phosphatase | H2O + 1D-myo-Inositol 1,3-bisphosphate => 1D-myo-Inositol 1-phosphate + Phosphate | cytosol | 3.1.3.64 | - | -
MINOHPKn: Inositol hexakisphosphate kinase, nuclear | ATP + Myo-Inositol hexakisphosphate => ADP + 5 Diphosphoinositol pentakisphosphate | nucleus | 2.7.4.21 | Ip6k2 or Ip6k3 or Ip6k1 | -
PMI12346PHn: 5-diphosphoinositol-1,2,3,4,6-pentakisphosphate diphosphohydrolase, nuclear | H2O + 5 Diphosphoinositol pentakisphosphate => H+ + Myo-Inositol hexakisphosphate + Phosphate | nucleus | 3.6.1.52 | - | -
PI345P5P_cho: Phosphatidylinositol-3,4,5-trisphosphate 5-phosphatase | H2O + 1-phosphatidyl-1D-myo-inositol 3,4,5-trisphosphate(7-) => 1-phosphatidyl-1D-myo-inositol 3,4-bisphosphate(5-) + Phosphate | cytosol | 3.1.3.86, 3.1.3.36 | Inpp5e or Inpp5d or Inpp5k or Inppl1 | -
PI34P3P: Phosphatidylinositol-3,4-bisphosphate 3-phosphatase | H2O + 1-phosphatidyl-1D-myo-inositol 3,4-bisphosphate(5-) => 1-phosphatidyl-1D-myo-inositol 4-phosphate(3-) + Phosphate | cytosol | 3.1.3.67, 3.1.3.64 | Pten | -
PI4P3K_cho: Phosphatidylinositol 4-phosphate 3-kinase | ATP + 1-phosphatidyl-1D-myo-inositol 4-phosphate(3-) => ADP + H+ + 1-phosphatidyl-1D-myo-inositol 3,4-bisphosphate(5-) | cytosol | 2.7.1.154 | ((Pik3ca or Pik3cb or Pik3cd) and (Pik3r1 or Pik3r2 or LOC100774067)) or (Pik3cg and (Pik3r5 or Pik3r6)) or Pik3c2g or Pik3c2a or Pik3c2b | -
PI4PLC_cho: Phosphatidylinositol 4-phosphate phospholipase C | H2O + 1-phosphatidyl-1D-myo-inositol 4-phosphate(3-) => Diglyceride + H+ + 1D-myo-Inositol 1,4-bisphosphate | cytosol | - | Plcz1 or Plcd3 or Plcxd2 or Plcd1 or Plce1 or Plcg2 or Plcb4 or Plcb1 or Plcb3 or Plcg1 or Plcl1 or Plcb2 or Plch2 or Plch1 or Plcd4 | -
MI14P4P: Inositol-1,4-bisphosphate 4-phosphatase | H2O + 1D-myo-Inositol 1,4-bisphosphate => 1D-myo-Inositol 1-phosphate + Phosphate | cytosol | - | - | -
MI14PP: D-myo-Inositol-1,4-bisphosphate 1-phosphohydrolase | H2O + 1D-myo-Inositol 1,4-bisphosphate => 1D-myo-Inositol 4-phosphate + Phosphate | cytosol | 3.1.3.57 | LOC100755639 | -
MI4PK: Phosphatidylinositol-4-phosphate 3-kinase | ATP + 1D-myo-Inositol 4-phosphate => ADP + H+ + 1D-myo-Inositol 3,4-bisphosphate | cytosol | - | - | -
MI4PP: 1D-myo-Inositol 4-phosphate phosphohydrolase | H2O + 1D-myo-Inositol 4-phosphate => Myo-Inositol + Phosphate | cytosol | 3.1.3.25 | Impa2 or Impa1 | -
PI4PP_cho: Phosphatidylinositol-4-phosphate 4-phosphatase | H2O + 1-phosphatidyl-1D-myo-inositol 4-phosphate(3-) => 1-phosphatidyl-1D-myo-inositol(1-) + Phosphate | cytosol | - | - | -
PIK3_cho: Phosphatidylinositol 3-kinase | ATP + 1-phosphatidyl-1D-myo-inositol(1-) => ADP + H+ + 1-phosphatidyl-1D-myo-inositol 3-phosphate(3-) | cytosol | 2.7.1.137, 2.7.1.154 | ((Pik3ca or Pik3cb or Pik3cd) and (Pik3r1 or Pik3r2 or LOC100774067)) or (Pik3cg and (Pik3r5 or Pik3r6)) or (Pik3c3 and Pik3r4) or Pik3c2g or Pik3c2a or Pik3c2b | -
PI3P4K_cho: Phosphatidylinositol 3-phosphate 4-kinase | ATP + 1-phosphatidyl-1D-myo-inositol 3-phosphate(3-) => ADP + H+ + 1-phosphatidyl-1D-myo-inositol 3,4-bisphosphate(5-) | cytosol | 2.7.1.68, 2.7.1.149 | LOC100750926 or Pip5k1a or Pip5k1c or Pip4k2b or Pip4k2a | -
PI3P5K_cho: Phosphatidylinositol 3-phosphate 5-kinase | ATP + 1-phosphatidyl-1D-myo-inositol 3-phosphate(3-) => ADP + H+ + 1-phosphatidyl-1D-myo-inositol 3,5-bisphosphate(5-) | cytosol | 2.7.1.150 | LOC100750926 or Pip5k1c or Pip5k1a or Pikfyve | -
PIPLC_cho: Phosphatidylinositol phospholipase C | H2O + 1-phosphatidyl-1D-myo-inositol(1-) => Diglyceride + H+ + 1D-myo-Inositol 1-phosphate | cytosol | - | Plcz1 or Plcd3 or Plcxd2 or Plcd1 or Plce1 or Plcg2 or Plcb4 or Plcb1 or Plcb3 or Plcg1 or Plcl1 or Plcd4 or Plcb2 or Plch2 or Plch1 | -
PI34P3Pn_cho: Phosphatidylinositol-3,4-bisphosphate 3-phosphatase, nuclear | H2O + 1-phosphatidyl-1D-myo-inositol 3,4-bisphosphate(5-) => 1-phosphatidyl-1D-myo-inositol 4-phosphate(3-) + Phosphate | nucleus | 3.1.3.67, 3.1.3.64 | Pten | -
PI4P3Kn_cho: Phosphatidylinositol 4-phosphate 3-kinase, nuclear | ATP + 1-phosphatidyl-1D-myo-inositol 4-phosphate(3-) => ADP + H+ + 1-phosphatidyl-1D-myo-inositol 3,4-bisphosphate(5-) | nucleus | 2.7.1.154 | - | -
PI34P4Pn_cho: Phosphatidylinositol-3,4-bisphosphate 4-phosphatase, nuclear | H2O + 1-phosphatidyl-1D-myo-inositol 3,4-bisphosphate(5-) => 1-phosphatidyl-1D-myo-inositol 3-phosphate(3-) + Phosphate | nucleus | 3.1.3.66 | - | -
PI3P3Pn_cho: Phosphatidylinositol-3-phosphate 3-phosphatase, nuclear | H2O + 1-phosphatidyl-1D-myo-inositol 3-phosphate(3-) => 1-phosphatidyl-1D-myo-inositol(1-) + Phosphate | nucleus | 3.1.3.67, 3.1.3.64 | Pten | -
PIK3n_cho: Phosphatidylinositol 3-kinase, nuclear | ATP + 1-phosphatidyl-1D-myo-inositol(1-) => ADP + H+ + 1-phosphatidyl-1D-myo-inositol 3-phosphate(3-) | nucleus | 2.7.1.137, 2.7.1.154 | - | -
PI3P4Kn_cho: Phosphatidylinositol 3-phosphate 4-kinase, nuclear | ATP + 1-phosphatidyl-1D-myo-inositol 3-phosphate(3-) => ADP + H+ + 1-phosphatidyl-1D-myo-inositol 3,4-bisphosphate(5-) | nucleus | 2.7.1.68, 2.7.1.149 | - | -
PI34P5Kn_cho: Phosphatidylinositol 3,4-bisphosphate 5-kinase, nuclear | ATP + 1-phosphatidyl-1D-myo-inositol 3,4-bisphosphate(5-) => ADP + H+ + 1-phosphatidyl-1D-myo-inositol 3,4,5-trisphosphate(7-) | nucleus | - | - | -
PI345P3Pn_cho: Phosphatidylinositol-3,4,5-trisphosphate 3-phosphatase, nuclear | H2O + 1-phosphatidyl-1D-myo-inositol 3,4,5-trisphosphate(7-) => Phosphatidylinositol 4,5-bisphosphate + Phosphate | nucleus | 3.1.3.67 | Pten | -
PI45P3Kn_cho: Phosphatidylinositol 4,5-bisphosphate 3-kinase, nuclear | ATP + Phosphatidylinositol 4,5-bisphosphate => ADP + H+ + 1-phosphatidyl-1D-myo-inositol 3,4,5-trisphosphate(7-) | nucleus | 2.7.1.153 | - | -
PI345P5Pn_cho: Phosphatidylinositol-3,4,5-trisphosphate 5-phosphatase, nuclear | H2O + 1-phosphatidyl-1D-myo-inositol 3,4,5-trisphosphate(7-) => 1-phosphatidyl-1D-myo-inositol 3,4-bisphosphate(5-) + Phosphate | nucleus | 3.1.3.86, 3.1.3.36 | - | -
PI45P5Pn_cho: Phosphatidylinositol-4,5-bisphosphate 5-phosphatase, nuclear | H2O + Phosphatidylinositol 4,5-bisphosphate => 1-phosphatidyl-1D-myo-inositol 4-phosphate(3-) + Phosphate | nucleus | 3.1.3.36 | - | -
PI4P5Kn_cho: Phosphatidylinositol 4-phosphate 5-kinase, nuclear | ATP + 1-phosphatidyl-1D-myo-inositol 4-phosphate(3-) => ADP + H+ + Phosphatidylinositol 4,5-bisphosphate | nucleus | 2.7.1.68 | - | -
PIK4n_cho: Phosphatidylinositol 4-kinase, nuclear | ATP + 1-phosphatidyl-1D-myo-inositol(1-) => ADP + H+ + 1-phosphatidyl-1D-myo-inositol 4-phosphate(3-) | nucleus | 2.7.1.67 | - | -
PIK5n_cho: Phosphatidylinositol 5-kinase, nuclear | ATP + 1-phosphatidyl-1D-myo-inositol(1-) => ADP + H+ + 1-phosphatidyl-1D-myo-inositol 5-phosphate(3-) | nucleus | 2.7.1.150 | - | -
PI5P4Kn_cho: Phosphatidylinositol-5-phosphate 4-kinase, nuclear | ATP + 1-phosphatidyl-1D-myo-inositol 5-phosphate(3-) => ADP + H+ + Phosphatidylinositol 4,5-bisphosphate | nucleus | 2.7.1.149 | - | -
PI45P3K_cho: Phosphatidylinositol 4,5-bisphosphate 3-kinase | ATP + Phosphatidylinositol 4,5-bisphosphate => ADP + H+ + 1-phosphatidyl-1D-myo-inositol 3,4,5-trisphosphate(7-) | cytosol | 2.7.1.153 | (Pik3ca or Pik3cb or Pik3cd) and (Pik3r1 or Pik3r2 or LOC100774067) | -
PI345P3P_cho: Phosphatidylinositol-3,4,5-trisphosphate 3-phosphatase | H2O + 1-phosphatidyl-1D-myo-inositol 3,4,5-trisphosphate(7-) => Phosphatidylinositol 4,5-bisphosphate + Phosphate | cytosol | 3.1.3.67 | Pten | -
PI45P5P_cho: Phosphatidylinositol-4,5-bisphosphate 5-phosphatase | H2O + Phosphatidylinositol 4,5-bisphosphate => 1-phosphatidyl-1D-myo-inositol 4-phosphate(3-) + Phosphate | cytosol | 3.1.3.36 | Inpp5b or Synj1 or Inpp5e or Inpp5j or Inpp5k or Synj2 or Ocrl | -
PI45PLC_cho: Phosphatidylinositol 4,5-bisphosphate phospholipase C | H2O + Phosphatidylinositol 4,5-bisphosphate => Diglyceride + H+ + 1D myo Inositol 1 4 5 trisphosphate | cytosol | - | Plcz1 or Plcd3 or Plcxd2 or Plch1 or Plce1 or Plcg2 or Plcb4 or Plcb1 or Plcb3 or Plcg1 or Plcl1 or Plcd4 or Plcb2 or Plch2 or Plcd1 | -
MI145PK: Inositol-1,4,5-trisphosphate 3-kinase | ATP + 1D myo Inositol 1 4 5 trisphosphate => ADP + H+ + 1D myo Inositol 1 3 4 5 tetrakisphosphate | cytosol | - | Itpkc or Itpkb or Itpka | -
MI1345PP: D-myo-Inositol 1,3,4,5-tetrakisphosphate 5-phosphohydrolase | H2O + 1D myo Inositol 1 3 4 5 tetrakisphosphate => 1D-myo-Inositol 1,3,4-trisphosphate + Phosphate | cytosol | - | Inpp5b or Synj1 or Inpp5a or Inpp5j or Inpp5d | -
ITKPK: Inositol-tetrakisphosphate 1-kinase | ATP + 1D-myo-Inositol 1,3,4-trisphosphate => ADP + H+ + 1D myo Inositol 1 3 4 5 tetrakisphosphate | cytosol | - | Itpk1 | -
MI134PP: D-myo-Inositol 1,3,4-trisphosphate 1-phosphohydrolase | H2O + 1D-myo-Inositol 1,3,4-trisphosphate => 1D-myo-Inositol 3,4-bisphosphate + Phosphate | cytosol | 3.1.3.57 | LOC100755639 | -
MI145PP: D-myo-Inositol-1,4,5-trisphosphate 5-phosphohydrolase | H2O + 1D myo Inositol 1 4 5 trisphosphate => 1D-myo-Inositol 1,4-bisphosphate + Phosphate | cytosol | - | Inpp5b or Synj1 or Inpp5a or Inpp5j | -
PI45P4P_cho: Phosphatidylinositol-4,5-bisphosphate 4-phosphatase | H2O + Phosphatidylinositol 4,5-bisphosphate => 1-phosphatidyl-1D-myo-inositol 5-phosphate(3-) + Phosphate | cytosol | 3.1.3.78, 3.1.3.66 | - | -
PI5P3K_cho: Phosphatidylinositol-5-phosphate 3-kinase | ATP + 1-phosphatidyl-1D-myo-inositol 5-phosphate(3-) => ADP + H+ + 1-phosphatidyl-1D-myo-inositol 3,5-bisphosphate(5-) | cytosol | - | - | -
PI5P4K_cho: Phosphatidylinositol-5-phosphate 4-kinase | ATP + 1-phosphatidyl-1D-myo-inositol 5-phosphate(3-) => ADP + H+ + Phosphatidylinositol 4,5-bisphosphate | cytosol | 2.7.1.149 | Pip4k2c or Pip4k2a or Pip4k2b | -